Four damaging pathways that can explain the detrimental effects of ROS in hyperglycaemia-induced diabetic neuropathy
Understanding Diabetic Neuropathy: Focus on Oxidative Stress. Lei Pang, et al. Oxid Med Cell Longev. 2020;2020:9524635. PMC7422494, F3

Four damaging pathways that can explain the detrimental effects of ROS in hyperglycaemia-induced diabetic neuropathy. The impaired glucose metabolism in diabetic condition causes an accumulation of glucose and glycolytic intermediates, which, instead of travel along glycolysis pathway, shunts to other metabolic or nonmetabolic pathways, resulting activation of the polyol pathway, hexosamine pathway, and AGE and PKC pathway. Superoxide inhibits glyceraldehyde-3-phosphate dehydrogenase (GAPDH) activity, which is proposed to be a reason causing accumulation of all the glycolytic intermediates. Pentose phosphate pathway (PPP pathway) is to generate NADPH, which is used in polyol pathway. GFAT: glutamine-fructose-6-phosphate aminotransferase; GAPDH: glyceraldehyde-3 phosphate dehydrogenase; PDH: pyruvate dehydrogenase.

Candidate Mus musculus genes, from OCR of the figure and alias matching: Hk, Acy1, Gapdh
